Pathway figure: Unfolded protein response (UPR) signaling pathway consists of three major branches: activating transcription factor 6 (ATF6), inositol-requiring enzyme-1A (IRE1A), and PKR-like ER kinase (PERK)
Paper: Endoplasmic Reticulum Stress in Acute Myeloid Leukemia: Pathogenesis, Prognostic Implications, and Therapeutic Strategies. Wojciech Wiese, et al. Int J Mol Sci. 2025 Apr;26(7). PMC11988921, F1
Candidate Homo sapiens genes, from OCR of the figure and alias matching: TRAF2, XBP1, ATF6, ATF4

Caption: The unfolded protein response (UPR) signaling pathway consists of three major branches: activating transcription factor 6 (ATF6), inositol-requiring enzyme-1α (IRE1α), and PKR-like ER kinase (PERK). During endoplasmic reticulum (ER) stress, they are activated. In the ER, IRE1α binds to TRAF2 and becomes activated. IRE1α splices the XBP1u (unspliced) mRNA to form XBP1s (spliced), then translocated to the nucleus to activate UPR target genes involved in the stress response. IRE1α activates the c-Jun N-terminal kinase (JNK) signaling pathway in the cytoplasm, which may lead to apoptosis. Upon activation, PERK phosphorylates eukaryotic translation initiation factor 2α (eIF2α), which inhibits global protein synthesis. This allows selective translation of ATF4, which then enters the nucleus to activate UPR target genes. ATF6, when activated, moves to the Golgi apparatus, where it is cleaved to form the ATF6n (nuclear form) protein. ATF6n translocates to the nucleus and activates UPR
